# PIAS2 (protein inhibitor of activated STAT 2)

Organism: Homo sapiens
Source: CollecTRI
Content: signed transcription factor to target gene interactions collected from curated and text-mined resources

Activated targets (1):
- AR (androgen receptor): TRRUST; PMID 11117529

Repressed targets (3):
- MUC1 (mucin 1, cell surface associated): TRRUST; PMID 17717071
- MYCN (MYCN proto-oncogene, bHLH transcription factor): TRRUST; PMID 21123453
- LRRN3 (leucine rich repeat neuronal 3): TRRUST; PMID 21908575
